A KEGG ortholog group

Functional classification
KEGG Orthology (KO) > Brite Hierarchies > Protein families: genetic information processing > Translation factors
Enzymes > 5. Isomerases > 5.6  Isomerases altering macromolecular conformation > 5.6.2  Enzymes altering nucleic acid conformation > 5.6.2.6  RNA 3'-5' helicase
Translation factors > Eukaryotic type > Initiation factors > Initiation associated factors

The ortholog described above: ATP-dependent RNA helicase DHX57
KEGG ortholog K13026
Symbol: DHX57
EC: 5.6.2.6

Genes in model organisms
Homo sapiens (human): DHX57
Mus musculus (house mouse): Dhx57
Drosophila melanogaster (fruit fly): CG1582
Saccharomyces cerevisiae (budding yeast): YLR419W
Rattus norvegicus (rat): Dhx57
Danio rerio (zebrafish): dhx57

Cross-references
GO: 0034458

References
Lu AT et al. Genetic variants near MLST8 and DHX57 affect the epigenetic age of the cerebellum. Nat Commun 7:10561 (2016) doi:10.1038/ncomms10561
Fromont-Racine M et al. YLR419W is the homolog of the mammalian translation initiation factor DHX29. MicroPubl Biol e001112 (2024) doi:10.17912/micropub.biology.001112
